pik3ca (ZFIN:ZDB-GENE-130409-1)
GO-CAM causal activity model. Organism: Danio rerio.

Annotated activities:
- pik3ca acts causally upstream of or within regulation of collateral sprouting in absence of injury [PMID 24218155]